Organism: Homo sapiens
Source: miRTarBase
Content: experimentally tested microRNA to target interactions; genes are those of the organism named

Repressed targets with strong evidence (67):
- CDH5 (cadherin 5): Luciferase reporter assay, Western blot; PMID 23554480
- CFTR (CF transmembrane conductance regulator): Immunoblot, Immunohistochemistry, Luciferase reporter assay, qRT-PCR (site uauuuauuacuguaagaaaauaucacuugu); PMID 23226399
- ZEB1 (zinc finger E-box binding homeobox 1): Immunofluorescence, Luciferase reporter assay, Western blot; Luciferase reporter assay, qRT-PCR, Western blot; Luciferase reporter assay, qRT-PCR, Western blot (site GUACUGUA); PMID 24677166, 28109909, 27429852
- RAC1 (Rac family small GTPase 1): Luciferase reporter assay, qRT-PCR, Western blot; PMID 28109909
- ATP5F1B (ATP synthase F1 subunit beta): qRT-PCR, Western blot, Reporter assay;Western blot;qRT-PCR;Other; PMID 21291913
- DUSP1 (dual specificity phosphatase 1): Luciferase reporter assay, qRT-PCR, Western blot (site UUUUUGUUUUUGAGUACUGUA); PMID 21068409
- KLF6 (KLF transcription factor 6): qRT-PCR, Luciferase reporter assay, Immunoprecipitaion, Western blot (site GUACUGUA); PMID 25230316
- PIM1 (Pim-1 proto-oncogene, serine/threonine kinase): Luciferase reporter assay, Western blot (site uuaucugagugaaaUACUGUa, uuaucugagugaaaUUGACUa); PMID 26693056
- MEIS1 (Meis homeobox 1): Western blot; PMID 18308931
- GRSF1 (G-rich RNA sequence binding factor 1): Luciferase reporter assay; PMID 26984403
- FN1 (fibronectin 1): Immunohistochemistry (IHC), Western blotting (site GGUGAUUAUUUUUAUACUGUA); PMID 31930166
- ZEB2 (zinc finger E-box binding homeobox 2): Immunofluorescence, Luciferase reporter assay, Western blot; Luciferase reporter assay, qRT-PCR, Western blot; PMID 24677166, 28109909
- EZH2 (enhancer of zeste 2 polycomb repressive complex 2 subunit): Luciferase reporter assay, Western blot; Luciferase reporter assay, Reporter assay; Luciferase reporter assay, qRT-PCR, Western blot (site CUUCAGGAACCUCGAGUACUGUG, UUCUGAAUUUGCAAAGUACUGUA); Luciferase reporter assay; Luciferase reporter assay, qRT-PCR, Western blot (site TTCAGGAACCTCGAGTACTGTG, TGAATTTGCAAAGTACTGTA); Immunoblot, Immunohistochemistry, Luciferase reporter assay, Microarray, qRT-PCR; Flow, Immunohistochemistry, Microarray, qRT-PCR, Western blot; qRT-PCR, Western blot; Microarray, QRTPCR, Western blot; Luciferase reporter assay, qRT-PCR; Luciferase reporter assay, qRT-PCR, Western blot; Immunohistochemistry, Luciferase reporter assay, qRT-PCR, Western blot (site CUUCAGGAACCUCGAGUACUGUG, UUCUGAAUUUGCAAAGUACUGUA); Luciferase reporter assay, qRT-PCR, Western blot (site AGUACUGUA, ACGCUAAAA); Luciferase reporter assay, qRT-PCR, Western blot (site UUCAGGAACCUCGAGUACUGUG, CUGAAUUUGCAAAGUACUGUA); Luciferase reporter assay, Western blot, qRT-PCR, Northern blot, Immunoblot, Immunohistochemistry, Microarray, Other, Reporter assay, Flow, QRTPCR; Luciferase reporter assay, Western blotting, qRT-PCR (site CUUCAGGAACCUCGACUACUGU); PMID 19258506, 14697198, 19008416, 19625769, 19043531, 20478051, 21368858, 22450781, 21932133, 23557329, 24211736, 23962556 and 6 more
- ATG4D (autophagy related 4D cysteine peptidase): Luciferase reporter assay, Microarray, qRT-PCR, Western blot (site CAGGGCCUGACUCACGUACUGUA); PMID 21915098
- MYCN (MYCN proto-oncogene, bHLH transcription factor): Luciferase reporter assay, Reporter assay; Reporter assay; Luciferase reporter assay, Western blot, Other, Reporter assay, PAR-CLIP; PMID 14697198, 21654684, 21118967
- VEGFC (vascular endothelial growth factor C): ELISA, Immunohistochemistry, Luciferase reporter assay, qRT-PCR, Western blot (site 5'gAUUGUACUGUu3'); Luciferase reporter assay, qRT-PCR, Western blot (site UACUGU, UCACUG); ELISA, Immunohistochemistry, Luciferase reporter assay, qRT-PCR, Western blot; PMID 26460960, 26299768, 25658842
- HIF1A (hypoxia inducible factor 1 subunit alpha): Luciferase reporter assay, Western blotting, Immunoprecipitaion (IP), qRT-PCR; PMID 33438204
- SOX9 (SRY-box transcription factor 9): Luciferase reporter assay, qRT-PCR, Western blot (site guacugu); , Western blot, Luciferase reporter assay (site GUACUGU, GAUCGAU); PMID 23178713, 28147312
- ROS1 (ROS proto-oncogene 1, receptor tyrosine kinase): Luciferase reporter assay, Western blotting, In situ hybridization; PMID 32308563
- ANXA2 (annexin A2): Luciferase reporter assay, Western blotting, qRT-PCR (site CACUUUGCCUCCUGUGUACUGUG); PMID 32531042
- MITF (melanocyte inducing transcription factor): Luciferase reporter assay, qRT-PCR, Western blot; PMID 23962556
- PRDM1 (PR/SET domain 1): Chromatin immunoprecipitation, Immunoblot, Luciferase reporter assay, Microarray, qRT-PCR (site GGUUUCACUAU, ACAGUGAAAUA); PMID 26655851
- MCL1 (MCL1 apoptosis regulator, BCL2 family member): Luciferase reporter assay, qRT-PCR, Western blot, Reporter assay (site CCGAAUUCAUUAAUUUACUGUA, CCGAAUUCAUUAAUUUUGACAA); Luciferase reporter assay, Western blot (site gaCUGUAAGCCUCAGUACUGUa); qRT-PCR, Western blot; Luciferase reporter assay, qRT-PCR, Western blot (site UGACUGUAAGCCUCAGUACUGUA, UGACUGUAAGCCUCAGAUCUGUA); Luciferase reporter assay, qRT-PCR, Western blot, Other, Reporter assay, PAR-CLIP; PMID 19155302, 20829195, 21993632, 26718267, 19074828, 32212793
- RHOA (ras homolog family member A): Luciferase reporter assay, qRT-PCR, Western blot; PMID 28109909
- ITGA3 (integrin subunit alpha 3): Luciferase reporter assay, qRT-PCR, Western blot; PMID 28102841
- JAK2 (Janus kinase 2): Luciferase reporter assay, qRT-PCR, Western blot (site 5'AGCUUGUAGUUCCAUGUACUGUA3'); PMID 26498873
- STMN1 (stathmin 1): Luciferase reporter assay, Microarray, qRT-PCR, Western blot (site CUGGGUUAAUGGCUAGUACUGUA ); Luciferase reporter assay; PMID 21915098, 23071542
- PTGS2 (prostaglandin-endoperoxide synthase 2): qRT-PCR, Luciferase reporter assay, Western blot (site UUGUCACUGACAUUUAAUGGUACUGU, GUGAUUCUGACAUCUAAUUACUGAAG); qRT-PCR, Western blot (site GACAUUUAAUGGUACUGUA); Luciferase reporter assay, qRT-PCR, Western blot (site ATAATA); Luciferase reporter assay, Microarray, qRT-PCR, Western blot (site GUACUGUA); PMID 19133256, 23013439, 26556718, 26530100
- SKP1 (S-phase kinase associated protein 1): Immunofluorescence, Western blotting (site UGUGCCUGACACUGAA); PMID 34234930
- FMR1 (fragile X messenger ribonucleoprotein 1): Luciferase reporter assay; PMID 23390134
- EYA1 (EYA transcriptional coactivator and phosphatase 1): Luciferase reporter assay, Western blot; PMID 27082308
- USP47 (ubiquitin specific peptidase 47): Luciferase reporter assay, Western blotting, qRT-PCR, Immunoprecipitaion (IP), Immunofluorescence, RNA pull down assay (site TGAAAAGGGATGTGCAAAA); PMID 35205710
- ENTPD7 (ectonucleoside triphosphate diphosphohydrolase 7): Luciferase reporter assay, Western blotting, In situ hybridization; PMID 32308563
- LINC00943 (long independently transcribed non-coding RNA 943): Luciferase reporter assay, qRT-PCR (site acCAGAUACGGUACUGUu); PMID 34086111
- NOTCH1 (notch receptor 1): Luciferase reporter assay, qRT-PCR, Western blot; PMID 27666896
- MET (MET proto-oncogene, receptor tyrosine kinase): Luciferase reporter assay, Western blot (site GAAUUUUGUGCUUGCUACUGUA, GAAUUUUGUGCUUGCAUGACAU); PMID 23618864
- VEGFA (vascular endothelial growth factor A): Luciferase reporter assay, qRT-PCR (site UAUUUAUUGGUGCUACUGU, UAUUUAUUGGUGCUCACCU); Luciferase reporter assay (site GUACUGU, UGUAGUG); PMID 23608225, 25658842
- VHL (von Hippel-Lindau tumor suppressor): Luciferase reporter assay, qRT-PCR, Western blot; PMID 26841847
- TRIB1 (tribbles pseudokinase 1): ELISA, Immunofluorescence, Luciferase reporter assay, qRT-PCR, Western blotting (site CCGUGUAUACCUCAGUACUGUG); PMID 33329538
- APP (amyloid beta precursor protein): qRT-PCR, Luciferase reporter assay, Western blot (site GGGUUUUGUGUACUGUAAAGA, AAUCUUACUGUACAGA); Luciferase reporter assay, qRT-PCR, Western blot (site AATTAATGGGTTTTGTGTACTGTA, TCCATGACTGCATTTTACTGTAC); PMID 20395292, 21172309
- ATM (ATM serine/threonine kinase): Luciferase reporter assay, qRT-PCR (site TTCTATAGATTTTAGTACTATT); PMID 20617180
- RAB5A (RAB5A, member RAS oncogene family): Luciferase reporter assay, Microarray, qRT-PCR, Western blot (site AUUCGAUCUUCAGCUGUACUGUA); Flow, Luciferase reporter assay, qRT-PCR, Western blot (site AUUCGAUCUUCAGCUGUACUGUA, AUUCGAUCUUCAGCUCCGACACA); PMID 21915098, 24788845
- EED (embryonic ectoderm development): Western blot (site UUGUUUACAUUCUUUGUACUGUC); PMID 19008416
- FOS (Fos proto-oncogene, AP-1 transcription factor subunit): qRT-PCR, Luciferase reporter assay, Western blot (site AAAUAGCUAUAUCCAUGUACUGUA, AAAUAGCUAUAUCCAUGAAGUAUC); Luciferase reporter assay (site CAUGUACUGUA, CAUGUCACGUA); Western blot, qRT-PCR, Luciferase reporter assay, Other; PMID 19133651, 27073439, 20026422, 19070389
- SRF (serum response factor): Luciferase reporter assay, qRT-PCR, Western blot; PMID 28251884
- PTAR1 (protein prenyltransferase alpha subunit repeat containing 1): Luciferase reporter assay, Western blotting, qRT-PCR (site GUCAGGACUCCACGGUGCUGUG); PMID 34323178
- NLK (nemo like kinase): Luciferase reporter assay (site gguuaaucaugcuuguacugua); PMID 24189458
- MT-CO2 (mitochondrially encoded cytochrome c oxidase II): Luciferase reporter assay, qRT-PCR (site CAUUAAUGGUACUGU, CAUUAAUGGUGACGU); PMID 23608225
- CDK8 (cyclin dependent kinase 8): Luciferase reporter assay, Western blot; PMID 26286725
- PRKDC (protein kinase, DNA-activated, catalytic subunit): Luciferase reporter assay, Western blotting, qRT-PCR, Flow cytometry; PMID 33226571
- CTNNB1 (catenin beta 1): Western blot; PMID 26286725
- CPEB1 (cytoplasmic polyadenylation element binding protein 1): ChIP-seq, Immunohistochemistry, In situ hybridization, Luciferase reporter assay, Next Generation Sequencing (NGS), qRT-PCR, Western blot (site AUGACAU); PMID 23788032
- DNMT3A (DNA methyltransferase 3 alpha): Immunohistochemistry, Luciferase reporter assay, qRT-PCR, Western blot (site AUAUAUAUAAAAGGUACUGU, AUAUAUAUAAAAGCUUGUCU); PMID 23124077
- FBXW7 (F-box and WD repeat domain containing 7): Sequencing, luciferasereporterassay, westernblotting, qrt-pcr; PMID 33438204
- ATXN1 (ataxin 1): Luciferase reporter assay, qRT-PCR, Western blot; PMID 18758459
- CCND1 (cyclin D1): Western blot; PMID 26286725
- BCL6 (BCL6 transcription repressor): Luciferase reporter assay, Western blotting, RNA-seq, qRT-PCR, In situ hybridization (site TACTGTA); PMID 31903129
- SNHG1 (small nucleolar RNA host gene 1): , Luciferase reporter assay, qRT-PCR; PMID 28147312
- MTOR (mechanistic target of rapamycin kinase): Flow, Luciferase reporter assay, qRT-PCR, Western blot (site AAGUCAAUAGUGUCAUGACAU); qRT-PCR, Western blot (site 5'GUAAAUGAAAAGAACUACUGUAU3'); Flow, Luciferase reporter assay, qRT-PCR, Western blot, rna-seq; PMID 22989749, 26458815, 32326380
- RUNX1 (RUNX family transcription factor 1): Luciferase reporter assay, qRT-PCR, Western blot; PMID 26628987
- RAP1B (RAP1B, member of RAS oncogene family): qRT-PCR, Luciferase reporter assay, Western blot (site GUACUGUA, GUACUGUG); PMID 24697700
- PRKAB1 (protein kinase AMP-activated non-catalytic subunit beta 1): Luciferase reporter assay, Microarray, qRT-PCR, Western blot; PMID 27145268
- TGFBR1 (transforming growth factor beta receptor 1): Sequencing, Immunofluorescence, qRT-PCR, luciferasereporterassay, westernblotting, microarray; PMID 31831099
- TET2 (tet methylcytosine dioxygenase 2): Luciferase reporter assay; PMID 24120864
- PIK3CB (phosphatidylinositol-4,5-bisphosphate 3-kinase catalytic subunit beta): qRT-PCR, Western blot; PMID 26458815
- PTGER4 (prostaglandin E receptor 4): Immunohistochemistry, In situ hybridization, Luciferase reporter assay, qRT-PCR, Western blot, Motility assay, CAM assay, Colony formation assay (site UAGGCAAGGAAAGAAAUACAGUACUGUU, UAGGCAAGGAAAGAAAGCACUGCAGUUU); PMID 22353936
- FOXP3 (forkhead box P3): Luciferase reporter assay, Western blotting, Immunoprecipitaion (IP), qRT-PCR; PMID 33438204

Tested and not found to be a functional target (3):
- ARID1A (AT-rich interaction domain 1A): Western blot; PMID 19008416
- FBN2 (fibrillin 2): Western blot; PMID 19008416
- SUZ12 (SUZ12 polycomb repressive complex 2 subunit): Western blot; PMID 19008416

Weak evidence from HITS-CLIP, PMID 19536157 (1):
KCNQ5

Weak evidence from HITS-CLIP, PMID 21572407 (1):
- GPR50 (G protein-coupled receptor 50)

Weak evidence from HITS-CLIP, PMID 23313552 (6):
- AMD1 (adenosylmethionine decarboxylase 1)
- CNEP1R1 (CTD nuclear envelope phosphatase 1 regulatory subunit 1)
- DENND5B (DENN domain containing 5B)
- MLEC (malectin)
- PANK1 (pantothenate kinase 1)
- ZBTB7A (zinc finger and BTB domain containing 7A)

Weak evidence from HITS-CLIP, PMID 23824327 (6):
- EEA1 (early endosome antigen 1)
- PAK3 (p21 (RAC1) activated kinase 3)
- PABPC1L2A (poly(A) binding protein cytoplasmic 1 like 2A)
- ZDHHC15 (zDHHC palmitoyltransferase 15)
- NKX3-2 (NK3 homeobox 2)
- RNF213 (ring finger protein 213)

Weak evidence from HITS-CLIP, PMID 24906430 (2):
- TSC22D2 (TSC22 domain family member 2)
- WNT7A (Wnt family member 7A)

Weak evidence from HITS-CLIP, PMID 27418678 (4):
LANCL3 LDB1 ELAVL3 PDK1

Weak evidence from Microarray, PMID 28416776 (4):
- GCLC (glutamate-cysteine ligase catalytic subunit)
- THRB (thyroid hormone receptor beta)
- PRDM16 (PR/SET domain 16)
- LIN28B (lin-28 RNA binding posttranscriptional regulator B)

Weak evidence from PAR-CLIP, PMID 20371350 (27):
CADM1 AGO4 CMTM6 SKIC3 PPP2R2A RAMAC RREB1 HNRNPAB PCCB RBM12B OBI1 KIAA1586 ZNF207 UBN2 SIX4 ZNF350 SMARCA5 DIPK1A NACA MBNL1 HSPA13 HSPE1-MOB4 WNK1 ZNF284 LRRC1
ALG14 NACA2

Weak evidence from PAR-CLIP, PMID 21572407 (24):
BICD2 ZNF490 BEND4 GOLGA7 MAML3 TNRC18P2 TNPO1 ATXN1L HSP90AA1 EIF4G2 NT5C3A DIDO1 PLEKHA3 NAA30 PURB RAP2C ZFP36L2 ZNF431 SLC39A6 TVP23C RAB39B GLRX5 PLEKHA1 RAB33B

Weak evidence from PAR-CLIP, PMID 22012620 (15):
NANOGNB ZNF223 DCAF12L2 GPR135 LEFTY1 IPO7 RORA N4BP1 DYRK2 UGT2A2 UGT2A1 NXT2 RNF152 ZNF827 FGF2

Weak evidence from PAR-CLIP, PMID 22100165 (3):
ZNF654, ANKRD17, ZNF480

Weak evidence from PAR-CLIP, PMID 22291592 (2):
CBLL2, DNAJC28

Weak evidence from PAR-CLIP, PMID 23446348 (16):
GRIK3, CLIC4, IL20RB, TBX18, NAP1L1, BTRC, PGBD4, PIAS1, RNF111, FKBP14, IKBKE-AS1, DNAJA1, PEX5L, UBE2A, ZNF100, SLC30A5

Weak evidence from PAR-CLIP, PMID 23592263 (47):
ANKRD11, BCL2L11, BZW1, CARNMT1, CCNF, CD81, CDKN1A, COX10, CPS1, DAZAP2, DICER1, FNDC3A, G3BP1, HNRNPF, KPNA2, L2HGDH, MAP3K4, NACC1, NCKAP1, PIK3C2B, PPP1CC, PPP1R15B, PPP2R5E, PRKAA1, PSPC1,
QDPR, REL, RMI1, RRM2, SGPL1, SLC11A2, SLC25A33, SLC35F5, SNRNP27, SREBF2, STX16, STYX, TCIM, TENT4A, TGFBR2, TGOLN2, TMED5, TNFAIP1, TOR1AIP2, TSN, USP36, ZC3H11A

Weak evidence from PAR-CLIP, PMID 24398324 (1):
- LRATD2 (LRAT domain containing 2)

Weak evidence from PAR-CLIP, PMID 26701625 (9):
- ATG12 (autophagy related 12)
- PIK3CD (phosphatidylinositol-4,5-bisphosphate 3-kinase catalytic subunit delta)
- TRMT9B (tRNA methyltransferase 9B (putative))
- SZRD1 (SUZ RNA binding domain containing 1)
- CD180 (CD180 molecule)
- ORAI2 (ORAI calcium release-activated calcium modulator 2)
- HSP90B1 (heat shock protein 90 beta family member 1)
- DCBLD2 (discoidin, CUB and LCCL domain containing 2)
- HNRNPU (heterogeneous nuclear ribonucleoprotein U)

Weak evidence from PAR-CLIP, PMID 27292025 (20):
ANKDD1A B3GALNT2 CAPZB CDC42EP4 DDX19B DSC1 DYNC1LI2 EXTL3 GAN HFE IER5 NKAP NR2F6 SHMT1 SMN2 SNRNP35 TAF13 TBX20 ZDHHC24 ZNF124

Weak evidence from Sequencing, PAR-CLIP, PMID 20371350 (16):
FZD6 INO80D LCOR LZIC MFSD6 MNX1 MOB4 PHF3 POU2F1 RPL7L1 SLC7A2 SPAG1 SPATA2 TFAP4 TMEM192 TMTC3

Weak evidence from Sequencing, PMID 20371350 (131):
AP1S3, ZNF567, TGFBR3, AMMECR1L, CDC7, SACM1L, GMEB2, BTG2, MPPE1, RIOK2, AFF4, CERK, AKAP11, SREK1IP1, MAP2K1, CD46, DCTD, CDC123, NR2F2, STAMBP, HOXA9, SUB1, TMEM170B, MORC3, MKNK2,
CAPN2, MMS22L, FRMD6, XIAP, FRS2, TOR1AIP1, VAPA, MYO9A, MKLN1, BCL9, MRGBP, OTUD4, KLF12, ZBTB21, LTN1, FBXO11, CBX4, NEK7, KDM6B, RANBP9, CCDC125, GNB1, PRPF38B, MRPL44, SPIRE1,
JCAD, NOP2, CBFA2T2, LRCH2, BIRC5, NUFIP2, RAB11FIP1, MSH2, ZNF792, LIFR, CTR9, GPAM, ARID5B, RNF44, TMEM168, LIN7C, TGIF2, ZCCHC2, JUN, TSPAN12, PAFAH1B1, ACVR2B, FOXP4, INA, FAR1,
ZFX, E2F3, LMNB1, MBNL2, KDM3B, CHAMP1, C1orf52, AEBP2, ZNF800, SLC38A2, BLOC1S6, SEPTIN11, RPS6KA5, RARS2, LYSMD3, DDIT4, GFPT2, MRPL42, PIP4K2A, CERS2, ADO, KCTD14, DIMT1, C10orf88, KCNG3,
CILK1, TRERF1, QSER1, ARAP2, USP25, FAM217B, PLAG1, MTSS2, KLHL23, LBR, SAMTOR, PIP5K1C, VEZT, ELAVL2, KIF2C, SMARCD1, UBE2D3, PPP4R1, RTN4, RAB8B, AP3M1, ABHD17C, XPO7, AP1G1, UBE2B,
NUP42, MBTD1, TBC1D12, ITPRID2, REEP5, ANKFY1

microRNA: hsa-miR-101-3p
